E3 ubiquitin ligase: Ubr1 (ubiquitin protein ligase E3 component n-recognin 1)
Species: Mus musculus
Database: UbiBrowser, known E3 ligase substrates
Description: E3 family: UBOX

Substrates (1):
- Rho (rhodopsin): PMID 22199232
